Organism: Kosmotoga olearia (strain ATCC BAA-1733 / DSM 21960 / TBF 19.5.1)

Member: Glycogen synthase, gene glgA (Kole_1922), UniProt C5CGT4, EC 2.4.1.21
  [(1->4)-alpha-D-glucosyl](n) + ADP-alpha-D-glucose = [(1->4)-alpha-D-glucosyl](n+1) + ADP + H(+) [RHEA:18189]
  Function: Synthesizes alpha-1,4-glucan chains using ADP-glucose.
  Evidence for the pathway: by sequence model

Pathway: glycogen biosynthesis (glycan biosynthesis) in Kosmotoga olearia (strain ATCC BAA-1733 / DSM 21960 / TBF 19.5.1).
